# Methanethiol
KEGG compound C00409
Also called: Methylmercaptan

## Properties
- Formula: CH4S
- Exact mass: 48.0034
- Mol weight: 48.11

## Reactions
- O-Acetyl-L-homoserine + Methanethiol <=> L-Methionine + Acetate (R00651, EC 2.5.1.49)
- L-Methionine + H2O <=> Methanethiol + Ammonia + 2-Oxobutanoate (R00654, EC 4.4.1.11)
- Methanethiol + Oxygen + H2O <=> Hydrogen sulfide + Formaldehyde + Hydrogen peroxide (R01851, EC 1.8.3.4)
- L-Methionine <=> Methanethiol + 2-Aminobut-2-enoate (R08635, EC 4.4.1.11)
- Dimethyl sulfide + Oxygen + NADH + H+ <=> Methanethiol + Formaldehyde + NAD+ + H2O (R09786, EC 1.14.13.131)
- Methanethiol + Coenzyme M <=> 2-(Methylthio)ethanesulfonate + Hydrogen sulfide (R09997, EC 2.1.1.251)
- Methanethiol + Co(I) corrinoid protein <=> Hydrogen sulfide + Methyl-Co(III) corrinoid protein (R10001, EC 2.1.1.251)
- 3-(Methylthio)acryloyl-CoA + 2 H2O <=> Acetaldehyde + Methanethiol + CoA + CO2 (R10936, EC 4.2.1.155)
- 3-Hydroxy-3-(methylthio)propanoyl-CoA <=> 3-Oxopropionyl-CoA + Methanethiol (R10946, EC 4.2.1.155)
- S-Adenosyl-L-methionine + Methanethiol <=> S-Adenosyl-L-homocysteine + Dimethyl sulfide (R11546, EC 2.1.1.334)
- 2 Methanethiol + NAD+ <=> Dimethyl disulfide + NADH + H+ (R12457, EC 1.8.1.21)
- S-Methyl-1-thio-D-xylulose 5-phosphate <=> Methanethiol (R12751)

## Pathways
- Cysteine and methionine metabolism (map00270)
- Sulfur metabolism (map00920)
- Metabolic pathways (map01100)
- Microbial metabolism in diverse environments (map01120)

## Modules
- Dimethylsulfoniopropionate (DMSP) degradation, demethylation pathway, DMSP => methanethiol (M00990)

## Cross-references
- CAS: 74-93-1
- PubChem: 3699
- KNApSAcK: C00001258
- PDB-CCD: MEE[PDBj]
- NIKKAJI: J1.432J
